Paraoxon
Danio rerio, Comparative Toxicogenomics Database, MeSH D010261

Paraoxon results in decreased activity of protein:
- ache (PMID 23046524)
